Automatic matches of the figure's words to Homo sapiens gene names (unchecked): PRR9, PRR7, PRR5

Caption: Scheme representing the signaling network of ABA regulatory pathway at the core of the circadian oscillator. In the morning, the biosynthesis of ABA is blocked through the negative impact of LHY on the NCED as the rate-limiting component of the ABA biosynthesis pathway. Later, following noon, when the plant gets rid of the negative impact of LHY on the NCED, ABA is present and its signal transduction pathway would activate the ABA-responsive genes, leading to stomatal closure.
Paper: Regulatory Role of Circadian Clocks on ABA Production and Signaling, Stomatal Responses, and Water-Use Efficiency under Water-Deficit Conditions. Yousef Yari Kamrani, et al. Cells. 2022 Apr;11(7):1154. PMC8997731, F4
Pathway figure: Regulatory Role of Circadian Clocks on ABA Production and Signaling, Stomatal Responses, and Water-Use Efficiency under Water-Deficit Conditions
